Compound: Gambiriin C
KEGG compound C10228
Also called: Epiafzelechin-(4beta->8)-catechin

Properties:
- Formula: C30H26O11
- Exact mass: 562.1475
- Mol weight: 562.52

Classification:
- Lipids > PK  Polyketides > PK12 Flavonoids > PK1203 Proanthocyanidins
- Phytochemical compounds > Flavonoids > Complex flavonoids > Proanthocyanidins

Cross-references:
- CAS: 76236-89-0
- PubChem: 12414
- LIPIDMAPS: LMPK12030011
- KNApSAcK: C00002924
- NIKKAJI: J670.899D
